Curated chemical-gene interactions, Comparative Toxicogenomics Database
Organism: Daphnia magna

Effects on cell and tissue processes:
- the compound results in increased cellular response to DNA damage stimulus (PMID 29935967)

Compound: reactive blue 15 (MeSH C449191)
